Reaction: L-lysine (MNXM1364268) + apocarboxylase (no Lys residue) = Apocarboxylase (Lys residue) (MNXM147044) + H(+) (MNXM1) + H2O (WATER)
Mass and charge balanced.

The same reaction in each source database:
- BiGG: H+ + H2O H2O + Apocarboxylase (Lys residue) = L-Lysine + Apocarboxlase (no lys residue)
- BiGG: H2O H2O + H+ + Apocarboxylase (Lys residue) = L-Lysine + Apocarboxlase (no lys residue)

Names: Apocarboxylase formation; Apocarboxylase formation, mitochondrial

Source identifiers: BiGG APOCF, BiGG APOCFm
MetaNetX MNXR95887
